Reaction: 2 2-Octaprenyl-3-methyl-5-hydroxy-6-methoxy-1,4-benzoquinol (5 repeating units) = 2 2-Octaprenyl3-methyl-6-methoxy-1,4-benzoquinol (5 repeating units) + O2
Not balanced or not checked.

The same reaction in each source database:
- BiGG: 2-Octaprenyl-3-methyl-5-hydroxy-6-methoxy-1,4-benzoquinol (5 repeating units) = 0.5 O2 O2 + 2-Octaprenyl3-methyl-6-methoxy-1,4-benzoquinol (5 repeating units)
- ModelSEED: 0.5 O2 + 2-Octaprenyl3-methyl-6-methoxy-1,4-benzoquinol (5 repeating units) = 2-Octaprenyl-3-methyl-5-hydroxy-6-methoxy-1,4-benzoquinol (5 repeating units)

Names: 2-Octaprenyl-3-methyl-6-methoxy-1,4-benzoquinol hydroxylase, mitochodnrial; 2-Octaprenyl-3-methyl-6-methoxy-1,4-benzoquinol hydroxylase; OMMBLHX6m

Source identifiers: BiGG OMMBLHX6m, ModelSEED rxn09571
MetaNetX MNXR102189
